Left side:
- alpha-maltoheptaose [α-maltoheptaose]: CHEBI:61954; formula C42H72O36, charge 0; SMILES OC[C@H]1O[C@H](O[C@H]2[C@H](O)[C@@H](O)[C@@H](O[C@H]3[C@H](O)[C@@H](O)[C@@H](O[C@H]4[C@H](O)[C@@H](O)[C@@H](O[C@H]5[C@H](O)[C@@H](O)[C@@H](O[C@H]6[C@H](O)[C@@H](O)[C@@H](O[C@H]7[C@H](O)[C@@H](O)[C@@H](O)O[C@@H]7CO)O[C@@H]6CO)O[C@@H]5CO)O[C@@H]4CO)O[C@@H]3CO)O[C@@H]2CO)[C@H](O)[C@@H](O)[C@@H]1O
- phosphate [hydrogenphosphate]: CHEBI:43474; formula HO4P, charge -2; SMILES O=P([O-])([O-])O
Right side:
- alpha-maltohexaose [α-maltohexaose]: CHEBI:61953; formula C36H62O31, charge 0; SMILES OC[C@H]1O[C@H](O[C@H]2[C@H](O)[C@@H](O)[C@@H](O[C@H]3[C@H](O)[C@@H](O)[C@@H](O[C@H]4[C@H](O)[C@@H](O)[C@@H](O[C@H]5[C@H](O)[C@@H](O)[C@@H](O[C@H]6[C@H](O)[C@@H](O)[C@@H](O)O[C@@H]6CO)O[C@@H]5CO)O[C@@H]4CO)O[C@@H]3CO)O[C@@H]2CO)[C@H](O)[C@@H](O)[C@@H]1O
- alpha-D-glucose 1-phosphate [α-D-glucose 1-phosphate(2−)]: CHEBI:58601; formula C6H11O9P, charge -2; SMILES O=P([O-])([O-])O[C@H]1O[C@H](CO)[C@@H](O)[C@H](O)[C@H]1O
Reaction SMILES (left to right): OC[C@H]1O[C@H](O[C@H]2[C@H](O)[C@@H](O)[C@@H](O[C@H]3[C@H](O)[C@@H](O)[C@@H](O[C@H]4[C@H](O)[C@@H](O)[C@@H](O[C@H]5[C@H](O)[C@@H](O)[C@@H](O[C@H]6[C@H](O)[C@@H](O)[C@@H](O[C@H]7[C@H](O)[C@@H](O)[C@@H](O)O[C@@H]7CO)O[C@@H]6CO)O[C@@H]5CO)O[C@@H]4CO)O[C@@H]3CO)O[C@@H]2CO)[C@H](O)[C@@H](O)[C@@H]1O.O=P([O-])([O-])O>>OC[C@H]1O[C@H](O[C@H]2[C@H](O)[C@@H](O)[C@@H](O[C@H]3[C@H](O)[C@@H](O)[C@@H](O[C@H]4[C@H](O)[C@@H](O)[C@@H](O[C@H]5[C@H](O)[C@@H](O)[C@@H](O[C@H]6[C@H](O)[C@@H](O)[C@@H](O)O[C@@H]6CO)O[C@@H]5CO)O[C@@H]4CO)O[C@@H]3CO)O[C@@H]2CO)[C@H](O)[C@@H](O)[C@@H]1O.O=P([O-])([O-])O[C@H]1O[C@H](CO)[C@@H](O)[C@H](O)[C@H]1O
Status: approved, chemically balanced.

Literature: PMID:9529892

These participants make up RHEA:29687: alpha-maltoheptaose + phosphate = alpha-maltohexaose + alpha-D-glucose 1-phosphate
